Protein: EEF2 (eukaryotic translation elongation factor 2)
Organism: Homo sapiens
Source: PhosphoSitePlus regulatory sites
Protein type: Translation; Translation elongation
UniProt: P13639

Modified sites with a known effect (7):
- T57 phosphorylation: RAGETRFtDTRKDEQ | domain GTP_EFTU | function: activity, inhibited; phosphorylation | process: cell cycle regulation; carcinogenesis, inhibited; translation, altered; cell growth, inhibited; translation, induced; translation, inhibited | PMID 19036825; 21112387; 23184662; 30218597; 30786936; 35513296; 35841486; 37584653
- Y265 phosphorylation: KKLWGDRyFDPANGK | domain GTP_EFTU | function: sumoylation | note: induces sumoylation at K322 and K529 | PMID 24648518
- K322 sumoylation: LIEKLDIkLDSEDKD | domain GTP_EFTU | function: phosphorylation | note: induces tyrosine phosphorylation of itself | PMID 24648518
- Y373 phosphorylation: KYRCELLyEGPPDDE | function: sumoylation | note: induces sumoylation at K322 and K529 | PMID 24648518
- K529 sumoylation: EGLKRLAkSDPMVQC | domain EFG_III | function: phosphorylation | note: induces tyrosine phosphorylation of itself | PMID 24648518
- K594 monomethylation: SNVLCLSkSPNKHNR | function: molecular association, regulation | protein binding: L3MBTL iso4 (induced) | PMID 23583077
- S595 phosphorylation: NVLCLSKsPNKHNRL | function: ADP-ribosylation; activity, induced; protein conformation; phosphorylation | process: cell cycle regulation | note: EEF2-T56 phosphorylation; phosphorylation of this site interferes with toxin-mediated ADP-ribosylation of EEF2 at H175 | PMID 23184662; 30218597
